MNXR116093: NAD(P)H dehydrogenase (quinone)

Reaction: NAD(P) + an electron-transfer quinol = NAD(P)H + an electron-transfer quinone
Not balanced or not checked.
EC numbers: 1.6.5.2 (NAD(P)H dehydrogenase (quinone))

The same reaction in each source database:
- MetaCyc NQOR-RXN: an electron-transfer quinone + NAD(P)H + H+ => an electron-transfer quinol + NAD(P)+
- ModelSEED rxn47364: H+ + ETR-Quinones + NADH-P-OR-NOP = ETR-Quinols + NAD-P-OR-NOP
